Phosphoribosylformylglycinamidine cyclo-ligase (gene PURM, UniProt B9EAZ0, HMDBP13453); also called AIR synthase, AIRS, Phosphoribosyl-aminoimidazole synthetase

Organism: Macrococcoides caseolyticum JCSC5402
EC: 6.3.3.1
Domains: AIRS (PF00586), AIRS_C (PF02769)

Pathways
Biosynthesis of secondary metabolites (map01110); IMP biosynthesis via de novo pathway; Purine metabolism (map00230)

Associated metabolites
Acetamidine

Gene Ontology
Biological process: 'de novo' IMP biosynthetic process
Cellular component: cytoplasm
Molecular function: ATP binding; phosphoribosylformylglycinamidine cyclo-ligase activity

References
PMID 19074389